MNXR118608: 5-deoxyadenosine phosphorylase

Reaction: 5'-deoxyadenosine + phosphate = adenine + 5-deoxy-alpha-D-ribose 1-phosphate
Mass and charge balanced.
EC numbers: 2.4.2.28 (S-methyl-5'-thioadenosine phosphorylase)

The same reaction in each source database:
- MetaCyc RXN-14304: 5'-deoxyadenosine + phosphate => 5-deoxy-alpha-D-ribose 1-phosphate + adenine
- Rhea 24869: 5'-deoxyadenosine + phosphate = 5-deoxy-alpha-D-ribose 1-phosphate + adenine
- ModelSEED rxn39250 (5-deoxyadenosine phosphorylase; dad-5-p): Phosphate + 5'-Deoxyadenosine = Adenine + 5-Deoxyribose-1-phosphate
